Orphenadrine
organism not stated, Comparative Toxicogenomics Database, MeSH D009966

Orphenadrine results in decreased activity of protein:
- CYP2B1 (PMID 15799453)
